EC 5.99.1.4: 2-hydroxychromene-2-carboxylate isomerase

Other names: 2HC2CA isomerase; HCCA isomerase
Class: Isomerases (EC 5.-.-.-) > Other isomerases (EC 5.99.-.-) > Other isomerases (EC 5.99.1.-)
Reaction catalysed:
- 2-hydroxychromene-2-carboxylate = (3E)-4-(2-hydroxyphenyl)-2-oxobut-3-enoate
Rhea reactions: 2-hydroxychromene-2-carboxylate = (3E)-4-(2-hydroxyphenyl)-2-oxobut-3-enoate (RHEA:27401)
Comments:
- This enzyme is involved in naphthalene degradation.
Cofactors recorded on its proteins: glutathione (3)
Pathways recorded on its proteins:
- Aromatic compound metabolism; naphthalene degradation (2)

Swiss-Prot proteins (3 in 3 organisms):
- Pseudomonas putida (Arthrobacter siderocapsulatus): nahD (Q51948)
- Pseudomonas sp. (strain C18): doxJ (Q52462)
- Sphingobium xenophagum: nsaD (Q9X9Q7)
